# HutR regulon

Organism: Staphylococcus carnosus subsp. carnosus TM300
Source: RegPrecise 3
Regulator type: Transcription factor
Regulation mode: activator (repressor)
Size: 4 genes in 2 operons
Method: comparative genomics reconstruction; positions are relative to the first gene's start codon

Regulated operons:
Operon hutP-hutU-hutI
  Site: ATAATTAGTTTATTTAT at -412 (score 6.2)
  hutP (Sca_1829): predicted histidine transporter
  hutU (Sca_1828): urocanate hydratase
  hutI (Sca_1827): imidazolonepropionase
Operon hutR
  Site: ATAAATAAACTAATTAT at -176 (score 6.2)
  hutR (Sca_1830): predicted regulator of histidine utilization, LysR family

Biological process: Histidine utilization
Effector: Histidine
Regulator family: LysR
Regulator locus tag: Sca_1830
Regulog: HutR - Staphylococcaceae
